Pentose Phosphate Pathway in Escherichia coli IHE3034
Subsystem of iECOK1_1307, a genome-scale metabolic model of Escherichia coli IHE3034. It holds 12 reactions and 12 genes.

- D-Glucose 6-phosphate + NADP+ <-> 6-phospho-D-glucono-1,5-lactone + H+ + NADPH in the cytosol. Glucose 6-phosphate dehydrogenase (EC 1.1.1.363, 1.1.1.49), encoded by zwf [ECOK1_1970].
- 6-phospho-D-glucono-1,5-lactone + H2O -> 6-Phospho-D-gluconate + H+ in the cytosol. 6-phosphogluconolactonase (EC 3.1.1.31), encoded by pgl [ECOK1_0768].
- 6-Phospho-D-gluconate -> 2-Dehydro-3-deoxy-D-gluconate 6-phosphate + H2O in the cytosol. 6-phosphogluconate dehydratase (EC 4.2.1.12), encoded by edd [ECOK1_1969].
- 2-Dehydro-3-deoxy-D-gluconate 6-phosphate -> Glyceraldehyde 3-phosphate + Pyruvate in the cytosol. 2-dehydro-3-deoxy-phosphogluconate aldolase (EC 4.1.2.14, 4.1.2.55), encoded by eda [ECOK1_1968].
- Alpha-D-Ribose 5-phosphate + D-Xylulose 5-phosphate <-> Glyceraldehyde 3-phosphate + Sedoheptulose 7-phosphate in the cytosol. Transketolase (EC 2.2.1.1), encoded by tktB [ECOK1_2771].
- Glyceraldehyde 3-phosphate + Sedoheptulose 7-phosphate <-> D-Erythrose 4-phosphate + D-Fructose 6-phosphate in the cytosol. Transaldolase (EC 2.2.1.2), encoded by tal [ECOK1_2770] or tal [ECOK1_0008].
- Sedoheptulose 1,7-bisphosphate <-> Dihydroxyacetone phosphate + D-Erythrose 4-phosphate in the cytosol. Sedoheptulose 1,7-bisphosphate D-glyceraldehyde-3-phosphate-lyase (EC 4.1.2.13), encoded by fbaA [ECOK1_3308].
- D-Erythrose 4-phosphate + D-Xylulose 5-phosphate <-> D-Fructose 6-phosphate + Glyceraldehyde 3-phosphate in the cytosol. Transketolase (EC 2.2.1.1), encoded by tktB [ECOK1_2771].
- ATP + Sedoheptulose 7-phosphate -> ADP + H+ + Sedoheptulose 1,7-bisphosphate in the cytosol. Phosphofructokinase (s7p) (EC 2.7.1.11), encoded by pfkA [ECOK1_4384].
- 6-Phospho-D-gluconate + NADP+ -> CO2 + NADPH + D-Ribulose 5-phosphate in the cytosol. Phosphogluconate dehydrogenase (EC 1.1.1.44, 1.1.1.351), encoded by gnd [ECOK1_2259].
- D-Ribulose 5-phosphate <-> D-Xylulose 5-phosphate in the cytosol. Ribulose 5-phosphate 3-epimerase (EC 5.1.3.1), encoded by rpe [ECOK1_3799].
- Alpha-D-Ribose 5-phosphate <-> D-Ribulose 5-phosphate in the cytosol. Ribose-5-phosphate isomerase (EC 5.3.1.6), encoded by rpiA [ECOK1_3300] or rpiB [ECOK1_4603].